Pathway figure: Systematic Review and Meta-Analysis of Phytoestrogen Protects Against Myocardial Ischemia/Reperfusion Injury: Pre-Clinical Evidence From Small Animal Studies
Paper: A Systematic Review and Meta-Analysis of Phytoestrogen Protects Against Myocardial Ischemia/Reperfusion Injury: Pre-Clinical Evidence From Small Animal Studies. Yumeng Wang, et al. Front Pharmacol. 2022;13:847748. PMC9166621, F8
Possible Homo sapiens genes, matched automatically to the figure's text: TLR4, NLRP3, RHOA, BAX, USP19

Caption: Schematic representation of the anti-MIRI effect of PE. PE suppress the inflammation by inhibiting the TLR4-NF/κB and JNK- NF/κB signaling pathways, inhibit mitochondrial oxidative stress by activating the SIRT1 pathway, and promoted the activity of the mitochondrial complex by inhibiting the RohA pathway. In addition, PE attenuated calcium overload via STIM1-mediated SOCE. Notably, PE not only maintained mitochondrial homeostasis through interaction with estrogen receptors, but also promoted NO production, which effectively exerted cardioprotective effects. TLR4: toll-like receptor four; JNK: JunNterminal kinase; NF/κB: nuclear factor-κ-gene binding; SIRT1: silent information regulator 1; FOXO1: forkhead box O; PGC-1α: proliferator-activated receptor-γ coactlvator-1α; ROS: reactive oxygen species; ROCK: RhoA/Rho-associated coiled-coil containing protein kinase; PKCε: protein kinase C; STIM1: stromal interacting molecule 1; SOCC: store-operated calcium channels; ER: estrogen receptor; NOS: nitric oxide synthase; USP19: ubiquity specific peptidase 19.
